Organism: Arabidopsis thaliana (Mouse-ear cress)

Member: Flavonol-3-O-rhamnosyltransferase, gene UGT78D1 (At1g30530), UniProt Q9S9P6, EC 2.4.1.-
  kaempferol + UDP-beta-L-rhamnose => kaempferol 3-O-alpha-L-rhamnoside + UDP + H(+) [RHEA:61164] PMID:12900416, PMID:23549747
  quercetin + UDP-beta-L-rhamnose => quercitrin + UDP + H(+) [RHEA:61160] PMID:12900416, PMID:23549747
  Evidence for the pathway: curator inference
Member: Flavonol 3-O-glucosyltransferase, gene UGT78D2 (At5g17050), UniProt Q9LFJ8, EC 2.4.1.91
  a flavonol + UDP-alpha-D-glucose => a flavonol 3-O-beta-D-glucoside + UDP + H(+) [RHEA:22300] PMID:15352060, PMID:15807784, PMID:23549747
  quercetin + UDP-alpha-D-glucose => quercetin 3-O-beta-D-glucoside + UDP + H(+) [RHEA:61180] PMID:15352060, PMID:15807784, PMID:23549747
  Evidence for the pathway: curator inference
Member: Flavonol 7-O-rhamnosyltransferase, gene UGT89C1 (At1g06000), UniProt Q9LNE6, EC 2.4.1.-
  quercitrin + UDP-beta-L-rhamnose => quercetin 3,7-bis-O-alpha-L-rhamnoside + UDP + H(+) [RHEA:61184] PMID:17314094, PMID:23549747, PMID:30893500
  quercetin 3-O-beta-D-glucoside + UDP-beta-L-rhamnose => quercetin 3-O-beta-D-glucoside-7-O-alpha-L-rhamnoside + UDP + H(+) [RHEA:61188] PMID:17314094, PMID:23549747, PMID:30893500
  Function: Flavonol 7-O-rhamnosyltransferase that catalyzes the transfer of rhamnose from UDP-rhamnose to the 7-OH position of 3-O-glycosylated flavonols, such as kaempferol 3-O-rhamnoside, kaempferol 3-O-glucoside, quercetin 3-O-glucoside, quercetin 3-O-galactoside, quercetin 3-O-rhamnoside and isorhamnetin 3-O-glucoside (PubMed:17314094, PubMed:23549747, PubMed:24251900, PubMed:30893500). Is able to glycosylate the flavonols quercetin and kaempferol to yield quercetin 7-O-rhamnoside and kaempferol 7-O-rhamnoside (PubMed:17314094, PubMed:26513760, PubMed:30893500). Shows a strict specificity for UDP-rhamnose as sugar donor (PubMed:17314094, PubMed:30893500). Does not act on 3-O-glycosylated anthocyanins (PubMed:17314094). The accumulation of kaempferol 3-O-rhamnoside-7-O-rhamnoside inhibits basipetal auxin transport, which influences auxin distribution and plant organ development (PubMed:24251900, PubMed:26742840).
  Evidence for the pathway: curator inference

Pathway: Flavonoid metabolism in Arabidopsis thaliana (Mouse-ear cress).
